Wwox (MGI:MGI:1931237)
GO-CAM causal activity model. Organism: Mus musculus.

Annotated activities:
- Wwox acts causally upstream of or within intrinsic apoptotic signaling pathway by p53 class mediator [genetic interaction: PMID 11058590]
- Wwox acts causally upstream of or within extrinsic apoptotic signaling pathway [direct assay: PMID 19366691]
- Wwox acts causally upstream of or within skeletal system morphogenesis [mutant phenotype: PMID 18487609]
- Wwox acts causally upstream of or within osteoblast differentiation (results in acquisition of features of osteoblast) [mutant phenotype: PMID 18487609]
- Wwox acts causally upstream of or within positive regulation of extrinsic apoptotic signaling pathway in absence of ligand [direct assay: PMID 19366691]
- Wwox has protein binding; input Trp53 [physical interaction: PMID 11058590]
- Wwox has protein binding; input Runx2 [physical interaction: PMID 18487609]
Other statements:
- Wwox (located in mitochondrion (part of brain)) [high throughput direct assay: PMID 14651853]
- Wwox (located in mitochondrion (part of liver)) [high throughput direct assay: PMID 14651853]
- Wwox (located in mitochondrion (part of metanephros)) [high throughput direct assay: PMID 14651853]
- Wwox (located in mitochondrion) [direct assay: PMID 11058590]
- Wwox (located in nucleus) [direct assay: PMID 11058590]